MNXR192373: UDP-L-arabinose:indol-3-ylacetyl-myo-inositol L-arabinosyltransferase

Reaction: UDP + Indol-3-ylacetyl-myo-inositol L-arabinoside + H(+) = indole-3-acetyl-1D-myo-inositol + UDP-beta-L-arabinopyranose
Mass and charge balanced.
Compounds:
- UDP (MNXM1102128; chebi:58223), C9H11N2O12P2, charge -3, SMILES O=C1C=CN([C@@H]2O[C@H](COP(=O)([O-])OP(=O)([O-])[O-])[C@@H](O)[C@H]2O)C(=O)N1
- Indol-3-ylacetyl-myo-inositol L-arabinoside (MNXM164844; keggC:C04611), C21H27NO11, charge 0, SMILES O=C(CC1=CNC2=C1C=CC=C2)O[C@@H]1[C@H](O)[C@@H](O)[C@H](O[C@@H]2OC[C@H](O)[C@H](O)[C@H]2O)[C@@H](O)[C@@H]1O
- H(+) (MNXM1; mnx:PROTON), H, charge 1, SMILES [H+]
- indole-3-acetyl-1D-myo-inositol (MNXM1106758; chebi:15711), C16H19NO7, charge 0, SMILES O=C(CC1=CNC2=CC=CC=C12)O[C@@H]1[C@H](O)[C@H](O)[C@@H](O)[C@H](O)[C@H]1O
- UDP-beta-L-arabinopyranose (MNXM1108369; chebi:61457), C14H20N2O16P2, charge -2, SMILES O=C1C=CN([C@@H]2O[C@H](COP(=O)([O-])OP(=O)([O-])O[C@H]3OC[C@H](O)[C@H](O)[C@H]3O)[C@@H](O)[C@H]2O)C(=O)N1
EC numbers: 2.4.2.34 (indolylacetylinositol arabinosyltransferase)

The same reaction in each source database:
- ModelSEED rxn03011 (UDP-L-arabinose:indol-3-ylacetyl-myo-inositol L-arabinosyltransferase; L-arabinosyltransferase; R04335; UDP-L-arabinose:indol-3-ylacetyl-myo-inositol): UDP-L-arabinose + Indole-3-acetyl-myo-inositol = UDP + Indol-3-ylacetyl-myo-inositol L-arabinoside
